1-O-alkyl-sn-glycerol
=====================

SwissLipids class SLM:000000450.
Abbreviation: MAG(O-) | MG(O-)
Synonyms: Monoacylglycerol (O-)
Parent class: 1(3)-O-alkylglycerol
Formula: C3H7O3R
SMILES: OC[C@H](O)CO[*]
ChEBI: CHEBI:15850
Lipid structures in the class: 20
PMIDs: 15788404

1-O-alkyl-sn-glycero-3-phosphocholine + H2O => H+ + 1-O-alkyl-sn-glycerol + choline phosphate (RHEA:36084), catalysed by Enpp6 (Mus musculus)
Proteins acting on it or on its members in Mus musculus (Mouse): Enpp6 (Glycerophosphocholine cholinephosphodiesterase ENPP6)